A drug

Properties:
* Source: Myroxylon balsamum

Efficacy:
* Food additive

The drug described above: Tolu balsam tincture
KEGG drug D09021

Classification:
* Crude drugs > Dicot plants: rosids > Fabaceae (pea family)

Cross-references:
* PubChem: 96025704
